Organism: Homo sapiens

Regulation collected from pathway and interaction resources:
AR (Androgen receptor) regulates transcription of [this gene product] [HTRIdb; PMID 20610535]
Binding partners, no direction known: PDE6D [HINT, HPRD, SPIKE; PMID 33961781, 16169070]; POLA2 [HPRD, SPIKE; PMID 16169070]; WWC1 [HPRD, SPIKE; PMID 16169070, 17145710]

Intercellular roles and location: intracellular

Target: FAM219A
Identifier: Q8IW50
Protein name: Protein FAM219A